N-methylamino-2-nitro-4-N',N'-bis(2-hydroxyethyl)aminobenzene
Cricetulus griseus, Comparative Toxicogenomics Database, MeSH C007906

Effects on cell and tissue processes:
- N-methylamino-2-nitro-4-N',N'-bis(2-hydroxyethyl)aminobenzene results in decreased cell-cell signaling, in Lung, Cell Line (PMID 2361189)
